Participants:
- 1,2-dioctanoyl-3-O-beta-D-galactosyl-sn-glycerol [1,2-dioctanoyl-3-β-D-galactosyl-sn-glycerol]: CHEBI:90453; formula C25H46O10, charge 0; SMILES CCCCCCCC(=O)OC[C@H](CO[C@@H]1O[C@H](CO)[C@H](O)[C@H](O)[C@H]1O)OC(=O)CCCCCCC
- H2O [water]: CHEBI:15377; formula H2O, charge 0; SMILES O
- 2-octanoyl-3-O-beta-D-galactosyl-sn-glycerol [2-octanoyl-3-(β-D-galactosyl)-sn-glycerol]: CHEBI:90481; formula C17H32O9, charge 0; SMILES CCCCCCCC(=O)O[C@H](CO)CO[C@@H]1O[C@H](CO)[C@H](O)[C@H](O)[C@H]1O
- octanoate: CHEBI:25646; formula C8H15O2, charge -1; SMILES CCCCCCCC(=O)[O-]
- H(+) [hydron]: CHEBI:15378; formula H, charge 1; SMILES [H+]
Reaction SMILES (left to right): CCCCCCCC(=O)OC[C@H](CO[C@@H]1O[C@H](CO)[C@H](O)[C@H](O)[C@H]1O)OC(=O)CCCCCCC.[H]O[H]>>CCCCCCCC(=O)O[C@H](CO)CO[C@@H]1O[C@H](CO)[C@H](O)[C@H](O)[C@H]1O.CCCCCCCC(=O)[O-].[H+]
Status: approved, chemically balanced.

Literature: PMID:20083229

These participants make up RHEA:48456: 1,2-dioctanoyl-3-O-beta-D-galactosyl-sn-glycerol + H2O = 2-octanoyl-3-O-beta-D-galactosyl-sn-glycerol + octanoate + H(+)
Specific form of: 1,2-dioctanoyl-3-O-beta-D-galactosyl-sn-glycerol + H2O = octanoyl-3-(beta-D-galactosyl)-sn-glycerol + octanoate + H(+) (RHEA:48696)
